The role of ARG1 and IDO1 in neoplasia and autoimmunity
Immunoregulatory Interplay Between Arginine and Tryptophan Metabolism in Health and Disease. Giada Mondanelli, et al. Front Immunol. 2019;10:1565. PMC6629926, F1

The role of ARG1 and IDO1 in neoplasia and autoimmunity. The up-regulation of ARG1 activity, induced by the cytokine TGF-β, transforms l-arginine (l-Arg) into l-ornithine (l-Orn), which is further metabolized by ornithine decarboxylase (ODC) into polyamines (PUT, putrescine; SPD, spermidine; and SPM, spermine). SPD, through the activation of the Src kinase, promotes the phosphorylation of IDO1 and thus favors the initiation of immunoregulatory signaling events in DCs. Once phosphorylated, IDO1 recruits tyrosine phosphatases (SHPs) and promotes a signaling pathway that upregulates the expression of genes coding for IDO1 and TGF-β, thus creating a self-sustaining circuitry responsible for the maintenance of immune tolerance over the long-term. Moreover, IDO1 catalyzes the conversion of l-tryptophan (l-Trp) into l-kynurenine (l-Kyn), which activates the aryl hydrocarbon receptor (AhR). AhR further induces IDO1 expression in DCs and sustains the production of polyamines by up-regulating ODC. Whereas the pathogenetic and protective role of TGF-β, SPD, and IDO1 in neoplasia and autoimmunity, respectively, have been demonstrated, the role of ARG1 has been unclear and would require further investigations. Gray arrows indicate the pathogenetic effects of IDO1, ARG1, SPD, and TGF-β1 receptor signaling in neoplasia and brown arrows indicate the putative protective effects of IDO1, SPD, ARG1, and TGF-β1 receptor signaling in autoimmune diseases. Dotted lines are for molecules whose role is still unclear.

Candidate Homo sapiens genes, from OCR of the figure and alias matching: SRC, ARG1, AHR, IDO1
